Pathway figure: Several example mechanisms of therapeutic avenues of cancer neuroscience: A Inhibit of ADAM10/NLGN3 can suppress glioma growth by targeting its downstream PI3K-mTOR signaling pathway
Paper: Hijacking of the nervous system in cancer: mechanism and therapeutic targets. Yu Zhang, et al. Mol Cancer. 2025;24(NA). PMC11800603, F3
Text mining of the figure suggests these Homo sapiens genes: NLGN3, ADAM10, BDNF, NGF

Caption: Several example mechanisms of therapeutic avenues of cancer neuroscience: A Inhibit of ADAM10/NLGN3 can suppress glioma growth by targeting its downstream PI3K-mTOR signaling pathway. B Neurosecretion-derived BDNF promotes tumor metastasis by binding to the TrkB receptor. Inhibition of BDNF-TrkB binding can suppress tumor metastasis. C Blocking the NGF-mediated neuro-tumor positive feedback loop. D Inhibiting sympathetic nerve signaling can mitigate the immunosuppressive microenvironment of the tumor. E The combination of β-blockers and immunosuppressants can augment the anti-tumor efficacy of anti-PD-L1 therapy. NLGN3 = Neuroligin-3. BDNF = brain derived neurotrophic factor. NGF = nerve growth factor. Original figure created with BioRender.com
